Operon: ywnH to ywnG operon
Species: Bacillus subtilis 168
Database: SubtiWiki

Genes in order:
1. ywnH (BSU_36560): phosphinothricin acetyltransferase
2. ywnG (BSU_36570): unknown
